4,4'-diaponeurosporenoate glycosyltransferase (gene CRTQ, UniProt Q4L977, HMDBP14436)

Organism: Staphylococcus haemolyticus JCSC1435
EC: 2.4.1.-
Specific function: Catalyzes the glycosylation of 4,4'-diaponeurosporenoate, i.e. the esterification of glucose at the C1'' position with the carboxyl group of 4,4'-diaponeurosporenic acid, to form glycosyl-4,4'-diaponeurosporenoate. This is a step in the biosynthesis of staphyloxanthin, an orange pigment present in most staphylococci strains (By similarity).
Domains: Glycos_transf_2 (PF00535)

Associated metabolites
Staphyloxanthin

Pathways
Biosynthesis of secondary metabolites (map01110); Carotenoid biosynthesis (map00906); staphyloxanthin biosynthesis

Gene Ontology
Biological process: carotenoid biosynthetic process
Cellular component: plasma membrane; integral to membrane
Molecular function: transferase activity, transferring glycosyl groups

References
PMID 16237012